Candidate Homo sapiens genes, from OCR of the figure and alias matching: GRB2, NF1, JAK2

Caption: The recent focus in JMML has concentrated on using the information gained from knowledge of these molecular defects in order to design targeted drug therapy. Animal models, especially mouse models of the disease, are commonly used to test molecularly targeted agents. Since RAS hyperactivation is very important in the pathophysiology of JMML, agents designed to decrease RAS activity are being evaluated. There are numerous approaches that have been tested to target this pathway ().
Paper: Molecular Targets for the Treatment of Juvenile Myelomonocytic Leukemia. Xiaoling Liu, et al. Adv Hematol. 2012;2012:308252. PMC3226315, F1
Pathway figure: Recent focus in JMML has concentrated on using the information gained from knowledge of these molecular defects in order to design targeted drug therapy
